MNXR168430: psychosine galactohydrolase

Reaction: D-galactose + sphing-4-enine = beta-D-galactosyl-(1<->1)-sphing-4-enine + H2O
Mass and charge balanced.
Compounds:
- D-galactose (MNXM1108176; chebi:4139), C6H12O6, charge 0, SMILES OC[C@H]1OC(O)[C@H](O)[C@@H](O)[C@H]1O
- sphing-4-enine (MNXM1364421; chebi:57756), C18H38NO2, charge 1, SMILES CCCCCCCCCCCCC/C=C/[C@@H](O)[C@@H]([NH3+])CO
- beta-D-galactosyl-(1<->1)-sphing-4-enine (MNXM730888; chebi:57934), C24H48NO7, charge 1, SMILES CCCCCCCCCCCCC/C=C/[C@@H](O)[C@@H]([NH3+])CO[C@@H]1O[C@H](CO)[C@H](O)[C@H](O)[C@H]1O
- H2O (WATER; mnx:WATER), H2O, charge 0, SMILES [H]O[H]
EC numbers: 3.2.1.46 (galactosylceramidase)

The same reaction in each source database:
- KEGG R13179 (psychosine galactohydrolase): Psychosine + H2O <=> D-Galactose + Sphingosine
- Rhea 43908: beta-D-galactosyl-(1<->1)-sphing-4-enine + H2O = sphing-4-enine + D-galactose
